# 3,5-dihydroxyphenylacetyl-CoA synthase
EC 2.3.1.246
Class: Transferases > Acyltransferases > Transferring groups other than aminoacyl groups
Systematic name: malonyl-CoA:malonyl-CoA malonyltransferase (3,5-dihydroxyphenylacetyl-CoA-forming)
Also called: DpgA

Reaction:
  4 malonyl-CoA = (3,5-dihydroxyphenylacetyl)-CoA + 3 CoA + 4 CO2 + H2O

Reactions in KEGG:
  4 Malonyl-CoA <=> 3,5-Dihydroxyphenylacetyl-CoA + 3 CoA + 4 CO2 + H2O (R06625)

Substrates:
  malonyl-CoA

Products:
  3,5-dihydroxyphenylacetyl-CoA; CoA; CO2; H2O

Pathways:
  Biosynthesis of vancomycin group antibiotics (map01055)
  Biosynthesis of secondary metabolites (map01110)

Comment:
  The enzyme, characterized from the bacterium Amycolatopsis mediterranei, is involved in biosynthesis of the nonproteinogenic amino acid (S)-3,5-dihydroxyphenylglycine, a component of the vancomycin-type antibiotic balhimycin.

Orthologs:
  3,5-dihydroxyphenylacetyl-CoA synthase (dpgA, K16424)

History:
  EC 2.3.1.246 created 2015

References:
  Pfeifer V et al. A polyketide synthase in glycopeptide biosynthesis: the biosynthesis of the non-proteinogenic amino acid (S)-3,5-dihydroxyphenylglycine. J Biol Chem 276:38370-7 (2001) PMID:11495926
  Chen H et al. Glycopeptide antibiotic biosynthesis: enzymatic assembly of the dedicated amino acid monomer (S)-3,5-dihydroxyphenylglycine. Proc Natl Acad Sci U S A 98:14901-6 (2001) PMID:11752437
  Tseng CC et al. Role of the active site cysteine of DpgA, a bacterial type III polyketide synthase. Biochemistry 43:970-80 (2004) PMID:14744141
  Wu HC et al. Chain elongation and cyclization in type III PKS DpgA. Chembiochem 13:862-71 (2012) PMID:22492619
